Category: INSULIN
Organism: Homo sapiens
Source: CellChatDB complex, pathway

Members (5):
- ENPP1, GPC4, INS, INSR, PTPRF